Interaction between DBL-1/BMP signaling and DAF-2/InsR pathways
BMP pathway regulation of insulin signaling components promotes lipid storage in Caenorhabditis elegans. James F. Clark, et al. PLoS Genet. 2021 Oct;17(10):e1009836. PMC8530300, F5

A) Smad signaling in the hypodermis regulates the transcription of ins-4, which in turn feeds into DAF-2/IIS in the intestine to control lipid metabolsim. B) In wild-type animals, DAF-2/InsR is regulated by multiple agonistic and antagonistic ILPs. DAF-2/InsR activation leads to phosphorylation and cytoplasmic retention of SKN-1/Nrf and DAF-16/FoxO. In dbl-1 loss-of-function (LoF) mutants, reduced Smad activity leads to increased INS-4 expression. Also in dbl-1 mutants, SKN-1/Nrf nuclear localization has reduced sensitivity to DAF-2/InsR activity, while DAF-16/FoxO nuclear localization has increased sensitivity to DAF-2/InsR function.

Text mining of the figure suggests these Caenorhabditis elegans genes: dbl-1, daf-2, ins-4, skn-1, daf-16, daf-18
